A lipid-related gene of Mus musculus (LIPID MAPS Proteome Database).

Similarity: Belongs to the cytochrome P450 family.
GO function: heme binding (IEA); iron ion binding (IEA); oxidoreductase activity, acting on paired donors, with incorporation or reduction of molecular oxygen, reduced flavin or flavoprotein as one donor, and incorporation of one atom of oxygen (IEA)
Domains: Cytochrome P450; Cytochrome P450, conserved site; Cytochrome P450, E-class, group I; Cytochrome P450, E-class, group I, CYP2B-like

The entry described above is Cyp2b10, cytochrome P450, family 2, subfamily b, polypeptide 10 (Mus musculus).